SLC38A11
Organism: Homo sapiens
Identifier: Q08AI6
Protein name: Putative sodium-coupled neutral amino acid transporter 11

Regulation collected from pathway and interaction resources:
- AR (Androgen receptor) regulates transcription of SLC38A11 [HTRIdb; PMID 20610535]
- E2F4 (Transcription factor E2F4) regulates transcription of SLC38A11 [HTRIdb; PMID 17531812]
- FOXP3 (Forkhead box protein P3) regulates transcription of SLC38A11 [HTRIdb; PMID 20554955]

Intercellular roles and location: cell surface, receptor, transmembrane, transporter